B4GALT2 (Homo sapiens): relations recorded in KEGG
The pairs below are inferred automatically from reactions and complexes. Any citations are for those, not for the pair itself.

B4GALT2 catalyses a step that follows the step catalysed by PLOD3.
B4GALT2 catalyses a step that precedes the step catalysed by AK3; B3GLCT; ENTPD3; ENTPD5; EXTL3; GBGT1; GCNT3; GCNT4; GXYLT1; LFNG; MGAT5B; OGT; PLOD3; PNPT1; POGLUT1; POMGNT1.